KCNIP2
Organism: Homo sapiens

Complexes listed under this subunit:
KCNIP2 x4, KCND3 x4 [PDB; PDB:7w6s]